# hsa-miR-363-5p
Organism: Homo sapiens
Identifier: MIMAT0003385

Regulation collected from pathway and interaction resources:
E2F1 (Transcription factor E2F1) regulates transcription of hsa-miR-363-5p [TransmiR; PMID 19034270]
ESR1 (Estrogen receptor) induces transcription of hsa-miR-363-5p [TransmiR; PMID 19706389]
MAX (Protein max) induces transcription of hsa-miR-363-5p [TransmiR; PMID 20080637]
MITF (Microphthalmia-associated transcription factor) induces transcription of hsa-miR-363-5p [TransmiR; PMID 19056895]
MYCN (N-myc proto-oncogene protein) induces transcription of hsa-miR-363-5p [TransmiR; PMID 20080637]
RUNX1 (Runt-related transcription factor 1) represses transcription of hsa-miR-363-5p [TransmiR; PMID 17589498]